Organism: Homo sapiens
Source: HGNC, mainclass

Members (22):
- AADAC, CEL, DAGLA, DAGLB, LIPA, LIPC, LIPE, LIPF, LIPG, LIPH, LIPI, LIPJ, LIPK, LIPM, LIPN, LPL, MGLL, PNLIP, PNLIPRP2, PNLIPRP3, PNPLA2, PNPLA3

Category: Lipases